Organism: Homo sapiens

Regulation collected from pathway and interaction resources:
- DZIP3 (E3 ubiquitin-protein ligase DZIP3) activates [this gene product] [SIGNOR; PMID 18206970]
- SLBP (Histone RNA hairpin-binding protein) activates [this gene product] [SIGNOR; PMID 19155325]
- FOXP3 (Forkhead box protein P3) regulates transcription of [this gene product] [HTRIdb; PMID 20554955]
- Monoubiquitination at Lys119 by DZIP3 [SIGNOR; PMID 18206970]
- Binding partners, no direction known: HMGA1 [HINT, IntAct; PMID 33961781, 35271311, 30021884]

Intercellular roles and location: ecm, intracellular

Target: H2AC21
Identifier: Q8IUE6
Protein name: Histone H2A type 2-B